Relations of Homo sapiens BRSK2 in HumanCyc, through Pathway Commons
These relations were computed from reaction records, so a cited paper may support only one of the underlying steps.

BRSK2 catalyses a step that follows the step catalysed by OGA [PMID 11788610].